Organism: Homo sapiens
Source: TRRUST v2
Content: regulatory links found by sentence-based text mining and checked by hand

Activated targets (1):
- ERCC1 (ERCC excision repair 1, endonuclease non-catalytic subunit): PMID 22159227

Repressed targets (3):
- GMPS (guanosine monophosphate synthase): PMID 21453247
- HDC (histidine decarboxylase): PMID 17827213
- STAT3 (signal transducer and activator of transcription 3): PMID 12551922

Targets, direction not stated (1):
- IL2 (interleukin 2): PMID 11145913

Transcription factor: KAT5 (lysine acetyltransferase 5)
